RHEA:56348: 4-hydroxybenzoate brominase (decarboxylating)

Enzyme classification: EC 1.14.19.55, 4-hydroxybenzoate brominase (decarboxylating)
Equation: 4-hydroxybenzoate + 2 bromide + 2 NADPH + 2 O2 + 5 H(+) = 2,4-dibromophenol + CO2 + 2 NADP(+) + 4 H2O
Left side:
- 4-hydroxybenzoate: CHEBI:17879; formula C7H5O3, charge -1; SMILES O=C([O-])c1ccc(O)cc1
- 2 x bromide: CHEBI:15858; formula Br, charge -1; SMILES [Br-]
- 2 x NADPH [NADPH(4−)]: CHEBI:57783; formula C21H26N7O17P3, charge -4; SMILES NC(=O)C1=CN([C@@H]2O[C@H](COP(=O)([O-])OP(=O)([O-])OC[C@H]3O[C@@H](n4cnc5c(N)ncnc54)[C@H](OP(=O)([O-])[O-])[C@@H]3O)[C@@H](O)[C@H]2O)C=CC1
- 2 x O2 [dioxygen]: CHEBI:15379; formula O2, charge 0; SMILES O=O
- 5 x H(+) [hydron]: CHEBI:15378; formula H, charge 1; SMILES [H+]
Right side:
- 2,4-dibromophenol: CHEBI:34238; formula C6H4Br2O, charge 0; SMILES Oc1ccc(Br)cc1Br
- CO2 [carbon dioxide]: CHEBI:16526; formula CO2, charge 0; SMILES O=C=O
- 2 x NADP(+) [NADP(3−)]: CHEBI:58349; formula C21H25N7O17P3, charge -3; SMILES NC(=O)c1ccc[n+]([C@@H]2O[C@H](COP(=O)([O-])OP(=O)([O-])OC[C@H]3O[C@@H](n4cnc5c(N)ncnc54)[C@H](OP(=O)([O-])[O-])[C@@H]3O)[C@@H](O)[C@H]2O)c1
- 4 x H2O [water]: CHEBI:15377; formula H2O, charge 0; SMILES O
Reaction SMILES (left to right): [Br-].[Br-].O=C([O-])C1=CC=C(O)C=C1.NC(=O)C1=CN([C@@H]2O[C@H](COP(=O)([O-])OP(=O)([O-])OC[C@H]3O[C@@H](N4C=NC5=C4N=CN=C5N)[C@H](OP(=O)([O-])[O-])[C@@H]3O)[C@@H](O)[C@H]2O)C=CC1.NC(=O)C1=CN([C@@H]2O[C@H](COP(=O)([O-])OP(=O)([O-])OC[C@H]3O[C@@H](N4C=NC5=C4N=CN=C5N)[C@H](OP(=O)([O-])[O-])[C@@H]3O)[C@@H](O)[C@H]2O)C=CC1.O=O.O=O.[H+].[H+].[H+].[H+].[H+]>>OC1=C(Br)C=C(Br)C=C1.O=C=O.NC(=O)C1=CC=C[N+]([C@@H]2O[C@H](COP(=O)([O-])OP(=O)([O-])OC[C@H]3O[C@@H](N4C=NC5=C4N=CN=C5N)[C@H](OP(=O)([O-])[O-])[C@@H]3O)[C@@H](O)[C@H]2O)=C1.NC(=O)C1=CC=C[N+]([C@@H]2O[C@H](COP(=O)([O-])OP(=O)([O-])OC[C@H]3O[C@@H](N4C=NC5=C4N=CN=C5N)[C@H](OP(=O)([O-])[O-])[C@@H]3O)[C@@H](O)[C@H]2O)=C1.[H]O[H].[H]O[H].[H]O[H].[H]O[H]
Status: approved, chemically balanced.
Cross-references: MetaCyc RXN-19063; KEGG R12013
Comment: Multi-step reaction: RHEA:56352 and RHEA:56356

Enzymes curated in Swiss-Prot (2 proteins, 2 organisms):
- Marinomonas mediterranea (strain ATCC 700492 / JCM 21426 / NBRC 103028 / MMB-1): bmp5, 4-hydroxybenzoate brominase (decarboxylating) (F2K079; physiological direction left-to-right; experimental; PMID:25061970)
- Pseudoalteromonas luteoviolacea (strain 2ta16): bmp5, 4-hydroxybenzoate brominase (decarboxylating) (V4HM83; physiological direction left-to-right; experimental; PMID:24974229)

Literature: PMID:24974229, PMID:25061970
